DeepMetab: a comprehensive and mechanistically informed graph learning framework for end-to-end drug metabolism prediction
DeepMetab: a comprehensive and mechanistically informed graph learning framework for end-to-end drug metabolism prediction. Yiling Zhou, et al. Chem Sci. 2025 Sep 5;16(40). PMC12439208, F3

The workflow of DeepMetab. The input module begins by converting molecules into molecular graphs or graph structures seamlessly integrating multi-scale descriptors into the atomic feature representations. From there, the substrate module analyzes graph representations to predict which CYP450 isoforms will participate in metabolism. The SOM module then builds upon this analysis to precisely identify specific sites of metabolism within the molecule. Once these sites are determined, the rules module applies established reaction mechanisms to generate potential metabolites. The process culminates in the output module, which presents a comprehensive integration of the results, clearly displaying the predicted substrates, metabolic pathways, and resulting metabolites in a cohesive manner
